Regulated operon: spo0E
Species: Bacillus subtilis 168
Database: DBTBS 4.1

Genes
Genes Synonyms Direction Genome position Function COG ID
spo0E
+ 1430684..1430941

 

Operon evidence: Genome analysis
Reference: Perego M & Hoch JA (1987)

Promoters

Binding factor Regulation Location Absolute position Binding seq.(cis-element) Experimental evidence
AbrB Negative -39:-5 1430595..1430629 TATGTTTACAAATAAAGTATAATCTGTAATAATGC Strauch MA, et al. (1989): GS FT
SigA Promoter -49:+16 1430587..1430651 AATGAAAATATGTTTACAAATAAAGTATAATCTGTAATAATGCACAATAACCCAATCAAACTTGT Perego M, et al. (1991): PE

Terminator

Terminator sequence Absolute position Position from stop codon Free energy [kcal/mol] Downstream of
ATAAAGAGAGAGCTTTTCGGAAGCGCTCTTTTTTTCTGGAAAA
     >>>>>>>>>>>   <<<<<<<<<
1430966..1430988
25..47
-9.5
spo0E
